MNXR175721: D-ribitol-5-phosphate:NAD(P)+ 2-oxidoreductase

Reaction: D-ribitol 5-phosphate (MNXM1092921) + NAD(P) (MNXM137) = D-ribulose 5-phosphate (MNXM145) + NAD(P)H (MNXM162231)
Not balanced or not checked.
Compounds:
- D-ribitol 5-phosphate (MNXM1092921; chebi:57695), C5H11O8P, charge -2, SMILES O=P([O-])([O-])OC[C@@H](O)[C@@H](O)[C@@H](O)CO
- NAD(P) (MNXM137; metacycM:NAD-P-OR-NOP), C21H25N7O14P2*, charge -1, SMILES [*]O[C@@H]1[C@H](O)[C@@H](COP(=O)([O-])OP(=O)([O-])OC[C@H]2O[C@@H]([N+]3=CC=CC(C(N)=O)=C3)[C@H](O)[C@@H]2O)O[C@H]1N1C=NC2=C(N)N=CN=C21
- D-ribulose 5-phosphate (MNXM145; chebi:58121), C5H9O8P, charge -2, SMILES O=C(CO)[C@H](O)[C@H](O)COP(=O)([O-])[O-]
- NAD(P)H (MNXM162231; metacycM:NADH-P-OR-NOP), C21H26N7O14P2*, charge -2, SMILES [*]O[C@@H]1[C@H](O)[C@@H](COP(=O)([O-])OP(=O)([O-])OC[C@H]2O[C@@H](N3C=CCC(C(N)=O)=C3)[C@H](O)[C@@H]2O)O[C@H]1N1C=NC2=C1N=CN=C2N
EC numbers: 1.1.1.137 (ribitol-5-phosphate 2-dehydrogenase)

The same reaction in each source database:
- MetaCyc RXN-18411: D-ribitol 5-phosphate + NAD(P)+ <= D-ribulose 5-phosphate + NAD(P)H + H+
- ModelSEED rxn20778 (D-ribitol-5-phosphate:NAD(P)+ 2-oxidoreductase; RIBITOL-5-PHOSPHATE-2-DEHYDROGENASE-RXN.c; dehydrogenase, ribitol 5-phosphate; ribitol-5-phosphate 2-dehydrogenase): Ribitol 5-phosphate + NAD-P-OR-NOP = H+ + D-Ribulose5-phosphate + NADH-P-OR-NOP
